UDP-N-acetyl-alpha-D-glucosamine biosynthesis in Bacillus cereus (strain ATCC 10987 / NRS 248)

Class: Nucleotide-sugar biosynthesis

Sub-pathway: N-acetyl-alpha-D-glucosamine 1-phosphate from alpha-D-glucosamine 6-phosphate (route II)
Step 2 of 2: Bifunctional protein GlmU, gene glmU (BCE_0047), UniProt Q73FF9, EC 2.7.7.23, 2.3.1.157
  alpha-D-glucosamine 1-phosphate + acetyl-CoA = N-acetyl-alpha-D-glucosamine 1-phosphate + CoA + H(+) [RHEA:13725]
  N-acetyl-alpha-D-glucosamine 1-phosphate + UTP + H(+) = UDP-N-acetyl-alpha-D-glucosamine + diphosphate [RHEA:13509]
  Cofactors: Mg(2+)
  Location: Cytoplasm
  Function: Catalyzes the last two sequential reactions in the de novo biosynthetic pathway for UDP-N-acetylglucosamine (UDP-GlcNAc). The C-terminal domain catalyzes the transfer of acetyl group from acetyl coenzyme A to glucosamine-1-phosphate (GlcN-1-P) to produce N-acetylglucosamine-1-phosphate (GlcNAc-1-P), which is converted into UDP-GlcNAc by the transfer of uridine 5-monophosphate (from uridine 5-triphosphate), a reaction catalyzed by the N-terminal domain.
  Evidence for the pathway: by sequence model

Sub-pathway: UDP-N-acetyl-alpha-D-glucosamine from N-acetyl-alpha-D-glucosamine 1-phosphate
Step 1 of 1: Bifunctional protein GlmU, gene glmU (BCE_0047), UniProt Q73FF9, EC 2.7.7.23, 2.3.1.157
  alpha-D-glucosamine 1-phosphate + acetyl-CoA = N-acetyl-alpha-D-glucosamine 1-phosphate + CoA + H(+) [RHEA:13725]
  N-acetyl-alpha-D-glucosamine 1-phosphate + UTP + H(+) = UDP-N-acetyl-alpha-D-glucosamine + diphosphate [RHEA:13509]
  Cofactors: Mg(2+)
  Location: Cytoplasm
  Evidence for the pathway: by sequence model
